A lipid-related gene of Rattus norvegicus (LIPID MAPS Proteome Database).

Function: Transports arginine, lysine, homoarginine, methylarginine and, to a much lesser extent, ornithine and histidine. Does not transport carnitine nor acylcarnitines. Functions by both counter-exchange and uniport mechanisms (By similarity)
Similarity: Belongs to the mitochondrial carrier (TC 2.A.29) family
Similarity: Contains 3 Solcar repeats. {ECO:0000255 PROSITE- ProRule:PRU00282}.
Subcellular Location: Mitochondrion inner membrane ; Multi-pass membrane protein .
GO function: acyl carnitine transmembrane transporter activity (IEA)
GO component: integral component of membrane (IEA); mitochondrial inner membrane (IEA)
Domains: Mitochondrial carrier domain; Mitochondrial carrier protein; Mitochondrial substrate/solute carrier

This is Slc25a29, solute carrier family 25 (mitochondrial carnitine/acylcarnitine carrier), member 29 (Rattus norvegicus).